Galactosylgloboside
KEGG compound C22468
Also called: SSEA-3; Gb5Cer; Gal-beta1->3GalNAc-beta1->3Gal-alpha1->4Gal-beta1->4Glc-beta1->1'Cer

Properties:
- Formula: C51H89N2O28R

Pathways:
- Glycosphingolipid biosynthesis - globo and isoglobo series (map00603)
- Metabolic pathways (map01100)

Networks:
- Blood group carbohydrate antigen biosynthesis (nt06035)

Comment:
- Same as: G00097

Cross-references:
- PubChem: 497619827
